MNXR155799: reaction in the MetaNetX namespace

Reaction: Dhi562 (MNXM1092873) = CO2 (MNXM13) + dopamine (MNXM205)
Not balanced or not checked.
Compounds:
- Dhi562 (MNXM1092873; biggM:dhi562)
- CO2 (MNXM13; chebi:16526), CO2, charge 0, SMILES O=C=O
- dopamine (MNXM205; chebi:59905), C8H12NO2, charge 1, SMILES [NH3+]CCC1=CC=C(O)C(O)=C1

The same reaction in each source database:
- BiGG DHI56: Dhi562 = CO2 CO2 + Dopamine
